Tea
Rattus norvegicus, Comparative Toxicogenomics Database, MeSH D013662

Tea results in increased expression of protein:
- Bcl2, Bcl2l1, Igf1, Igf1r (PMID 29708300)
- Hmox1, Sod1 (PMID 29139225)

Tea results in decreased expression of protein:
- Bak1, Bax (PMID 29708300)
- Keap1 (PMID 29139225)

Tea results in increased expression of mRNA:
- Apobec1, Npc1l1 (PMID 19193814)

Tea results in decreased cleavage of protein:
- Casp3, Casp9 (PMID 29708300)

Tea results in increased phosphorylation of protein:
- Bad (PMID 29708300)

Tea results in increased activity of protein:
- Nfe2l2 (PMID 24815822)

Tea results in decreased activity of protein:
- Nr1i2 (PMID 24815822)

Interactions in context:
- Tea inhibits the reaction [Fructose results in increased expression of ABCA1 mRNA] (PMID 19193814)
- Tea results in increased expression of and results in increased phosphorylation of AKT1 protein (PMID 29708300)
- Tea inhibits the reaction [Oxygen deficiency results in decreased expression of BAD protein modified form] (PMID 29139225)
- Tea inhibits the reaction [Oxygen deficiency results in increased expression of BAD protein modified form] (PMID 29139225)
- Tea inhibits the reaction [Oxidopamine results in increased expression of BAX protein] (PMID 16480889)
- [Tea results in increased abundance of epigallocatechin gallate] inhibits the reaction [Histamine results in increased expression of BAX mRNA] (PMID 39322001)
- Tea inhibits the reaction [Oxidopamine results in decreased expression of BCL2 protein] (PMID 16480889)
- Tea inhibits the reaction [Oxygen deficiency results in decreased expression of BCL2 protein] (PMID 29139225)
- [Tea results in increased abundance of epigallocatechin gallate] inhibits the reaction [Histamine results in decreased expression of BCL2 mRNA] (PMID 39322001)
- Tea inhibits the reaction [Oxygen deficiency results in increased expression of BNIP3 protein] (PMID 29139225)
- Tea inhibits the reaction [Oxygen deficiency results in increased expression of and results in increased cleavage of CASP3 protein] (PMID 29139225)
- [Tea results in increased abundance of epigallocatechin gallate] inhibits the reaction [Histamine results in increased expression of CASP3 protein] (PMID 39322001)
- Tea inhibits the reaction [Oxygen deficiency results in increased cleavage of CASP9 protein] (PMID 29139225)
- Tea inhibits the reaction [Oxidopamine results in decreased activity of CAT protein] (PMID 16480889)
- Tea results in increased expression of and results in increased activity of CYP1A1 protein (PMID 24815822)
- Tea results in increased expression of and results in increased activity of CYP1A2 protein (PMID 24815822)
- Tea results in increased expression of and results in increased activity of CYP2E1 protein (PMID 24815822)
- Tea inhibits the reaction [Dopamine promotes the reaction [Oxidopamine binds to DRD2 protein]] (PMID 16480889)
- Tea inhibits the reaction [Fructose results in increased expression of FASN mRNA] (PMID 19193814)
- [Tea results in increased abundance of epigallocatechin gallate] inhibits the reaction [Histamine results in increased expression of GFAP protein] (PMID 39322001)
- Tea inhibits the reaction [[Carbon Tetrachloride co-treated with Diethylnitrosamine] results in decreased activity of GSTA1 protein] (PMID 12725062)
- Tea inhibits the reaction [[Carbon Tetrachloride co-treated with Diethylnitrosamine] results in decreased activity of GSTM1 protein] (PMID 12725062)
- Tea inhibits the reaction [[Carbon Tetrachloride co-treated with Diethylnitrosamine] results in decreased activity of GSTP1 protein] (PMID 12725062)
- Tea inhibits the reaction [[Carbon Tetrachloride co-treated with Diethylnitrosamine] results in increased expression of GSTP1 protein] (PMID 12725062)
- Tea inhibits the reaction [Oxygen deficiency results in increased expression of HIF1A protein] (PMID 29139225)
- Tea inhibits the reaction [Fructose results in increased expression of HMGCR mRNA] (PMID 19193814)
- Tea inhibits the reaction [Oxygen deficiency results in decreased expression of HMOX1 protein] (PMID 29139225)
- Tea inhibits the reaction [Oxygen deficiency results in decreased expression of IGF1R protein modified form] (PMID 29139225)
- [Tea results in increased abundance of Polyphenols] which results in decreased expression of IL1R1 mRNA (PMID 16698589)
- [Tea results in increased abundance of Polyphenols] which results in increased expression of IL1R2 mRNA (PMID 16698589)
- [Tea results in increased abundance of Polyphenols] which results in increased expression of IL3 mRNA (PMID 16698589)
- [Tea results in increased abundance of Polyphenols] which results in decreased expression of IL3RA mRNA (PMID 16698589)
- [Tea results in increased abundance of Polyphenols] which results in increased expression of IL4 mRNA (PMID 16698589)
- [Tea results in increased abundance of Polyphenols] which results in increased expression of IL6R mRNA (PMID 16698589)
- Tea inhibits the reaction [Oxygen deficiency results in increased expression of KEAP1 protein] (PMID 29139225)
- [Tea results in increased abundance of epigallocatechin gallate] inhibits the reaction [Histamine results in increased expression of MAPK8 mRNA] (PMID 39322001)
- Tea inhibits the reaction [Oxygen deficiency results in increased expression of NPPA protein] (PMID 29139225)
- Tea inhibits the reaction [Diethylnitrosamine results in increased expression of PCNA protein] (PMID 24511000)
- alfacalcidol promotes the reaction [Tea inhibits the reaction [Lipopolysaccharides results in increased expression of PTGS2 mRNA]] (PMID 20069278)
- Tea inhibits the reaction [decamethrin results in increased expression of PTGS2 mRNA] (PMID 26013673)
- Tea inhibits the reaction [decamethrin results in increased expression of PTGS2 protein] (PMID 26013673)
- Tea inhibits the reaction [Lipopolysaccharides results in increased expression of PTGS2 mRNA] (PMID 20069278)
- Tea promotes the reaction [alfacalcidol inhibits the reaction [Lipopolysaccharides results in increased expression of PTGS2 mRNA]] (PMID 20069278)
- [Tea results in increased abundance of epigallocatechin gallate] inhibits the reaction [Histamine results in increased expression of PTGS2 protein] (PMID 39322001)
- Tea inhibits the reaction [Fructose results in increased expression of SCD1 mRNA] (PMID 19193814)
- Tea inhibits the reaction [Fructose results in increased expression of SREBF1 mRNA] (PMID 19193814)
- Tea inhibits the reaction [Oxidopamine results in decreased expression of TH mRNA] (PMID 16480889)
- Tea inhibits the reaction [Oxidopamine results in decreased expression of TH protein] (PMID 16480889)
- alfacalcidol promotes the reaction [Tea inhibits the reaction [Lipopolysaccharides results in increased expression of TNF mRNA]] (PMID 20069278)
- Tea inhibits the reaction [Lipopolysaccharides results in increased expression of TNF mRNA] (PMID 20069278)
- Tea promotes the reaction [alfacalcidol inhibits the reaction [Lipopolysaccharides results in increased expression of TNF mRNA]] (PMID 20069278)
- Tea inhibits the reaction [decamethrin results in increased expression of TP53 mRNA] (PMID 26013673)
- Tea inhibits the reaction [decamethrin results in increased expression of TP53 protein] (PMID 26013673)

Effects on cell and tissue processes:
- Tea inhibits the reaction [Oxygen deficiency results in decreased activation of protein kinase B activity], in Myoblasts, Cardiac, Cell Line (PMID 29139225)
- Tea results in increased activation of protein kinase B activity, in Heart Ventricles, Myocytes, Cardiac, Cells, Cultured (PMID 29139225)
- Tea results in increased alkaline phosphatase activity, in Bone Marrow, Mesenchymal Stem Cells, Cells, Cultured (PMID 21877759)
- Tea inhibits the reaction [Oxygen deficiency results in increased apoptotic DNA fragmentation], in Myoblasts, Cardiac, Cell Line (PMID 29139225)
- Tea results in decreased apoptotic process, in Heart, Heart Ventricles (PMID 29708300)
- Tea inhibits the reaction [decamethrin results in decreased cell redox homeostasis], in Brain (PMID 26013673)
- Tea inhibits the reaction [[decamethrin results in decreased cell redox homeostasis] which results in decreased abundance of Antioxidants], in Brain (PMID 26013673)
- [Tea results in increased abundance of epigallocatechin gallate] inhibits the reaction [Histamine results in decreased cell redox homeostasis], in Brain (PMID 39322001)
- Tea results in decreased cellular lipid catabolic process, in Lung (PMID 24815822)
- Tea results in decreased fat cell differentiation, in Bone Marrow, Mesenchymal Stem Cells, Cells, Cultured (PMID 21877759)
- Tea affects glutathione metabolic process, in Liver (PMID 24815822)
- Tea affects glutathione metabolic process, in Lung (PMID 24815822)
- Tea inhibits the reaction [decamethrin results in increased lipid oxidation], in Brain (PMID 26013673)
- Tea inhibits the reaction [[decamethrin results in increased lipid oxidation] which results in increased abundance of Malondialdehyde], in Brain (PMID 26013673)
- [Tea results in increased abundance of epigallocatechin gallate] inhibits the reaction [Histamine results in increased negative regulation of catalase activity], in Brain (PMID 39322001)
- Tea inhibits the reaction [Oxygen deficiency results in increased negative regulation of cell population proliferation], in Myoblasts, Cardiac, Cell Line (PMID 29139225)
- [Tea results in increased abundance of epigallocatechin gallate] inhibits the reaction [Histamine results in increased negative regulation of glutathione biosynthetic process], in Brain (PMID 39322001)
- Tea inhibits the reaction [decamethrin results in increased positive regulation of apoptotic DNA fragmentation], in Brain (PMID 26013673)
- Tea inhibits the reaction [Diethylnitrosamine results in increased positive regulation of cell population proliferation], in Liver (PMID 24511000)
- Tea inhibits the reaction [Oxygen deficiency results in increased positive regulation of cell size], in Myoblasts, Cardiac, Cell Line (PMID 29139225)
- Tea inhibits the reaction [Oxygen deficiency results in increased positive regulation of JNK cascade], in Myoblasts, Cardiac, Cell Line (PMID 29139225)
- [Tea results in increased abundance of epigallocatechin gallate] inhibits the reaction [Histamine results in increased positive regulation of lipid catabolic process], in Brain (PMID 39322001)
- Tea inhibits the reaction [decamethrin results in increased positive regulation of nitric oxide biosynthetic process], in Brain (PMID 26013673)
- Tea inhibits the reaction [Oxygen deficiency results in increased positive regulation of nitric oxide biosynthetic process], in Myoblasts, Cardiac, Cell Line (PMID 29139225)
- Tea inhibits the reaction [decamethrin results in increased positive regulation of oxidative stress-induced neuron death], in Brain (PMID 26013673)
- Tea results in increased positive regulation of protein import into nucleus, in Myoblasts, Cardiac, Cell Line (PMID 29139225)
- [Tea results in increased positive regulation of protein import into nucleus] which affects the localization of NFE2L2 protein, in Myoblasts, Cardiac, Cell Line (PMID 29139225)
- Tea inhibits the reaction [Oxygen deficiency results in increased positive regulation of reactive oxygen species biosynthetic process], in Myoblasts, Cardiac, Cell Line (PMID 29139225)
- Tea inhibits the reaction [Oxygen deficiency results in increased positive regulation of release of cytochrome c from mitochondria], in Myoblasts, Cardiac, Cell Line (PMID 29139225)
- [Tea results in increased positive regulation of superoxide dismutase activity] which affects the localization of NFE2L2 protein, in Myoblasts, Cardiac, Cell Line (PMID 29139225)
- Tea inhibits the reaction [Testosterone results in increased response to oxidative stress], in Prostate (PMID 16112415)
